Aberrant B cell activation and autoantibody production in SLE
The landscape of cellular immune alteration in systemic lupus erythematosus. Jie Xiao, et al. Front Immunol. 2026 May 29;17(NA). PMC13260079, F2

Aberrant B cell activation and autoantibody production in SLE. In SLE, the formation of immune complexes composed of autoantigens and autoantibodies activates dendritic cells, which present antigens to Tfh cells via MHC II molecules. Activated Tfh cells interact with B cells through CD40–CD40L signaling and secrete cytokines such as IL-4, IL-6, and IL-21 to promote B cell activation, proliferation, and differentiation. Dysregulated B cell activation is further supported by the BAFF–BAFFR signaling pathway, enhancing B cell survival and contributing to the expansion of autoreactive B cells. These activated B cells differentiate into memory B cells and antibody-producing plasma cells, leading to the continuous production of pathogenic autoantibodies. This autoantibody-mediated immune dysregulation is central to SLE pathogenesis, resulting in widespread tissue damage and chronic inflammation

Possible Homo sapiens genes, matched automatically to the figure's text: CD86, CD22, CD19, BCR, CD40
